Pathway: tRNA-queuosine biosynthesis
Organism: Streptococcus pyogenes serotype M2 (strain MGAS10270)

Class: tRNA modification

Member: S-adenosylmethionine:tRNA ribosyltransferase-isomerase, gene queA (MGAS10270_Spy1210), UniProt Q1JG69, EC 2.4.99.17
  7-aminomethyl-7-carbaguanosine(34) in tRNA + S-adenosyl-L-methionine = epoxyqueuosine(34) in tRNA + adenine + L-methionine + 2 H(+) [RHEA:32155]
  Location: Cytoplasm
  Evidence for the pathway: by sequence model
Member: Queuine tRNA-ribosyltransferase, gene tgt (MGAS10270_Spy0178), UniProt Q1JIT0, EC 2.4.2.29
  7-aminomethyl-7-carbaguanine + guanosine(34) in tRNA = 7-aminomethyl-7-carbaguanosine(34) in tRNA + guanine [RHEA:24104]
  Cofactors: Zn(2+)
  Function: Catalyzes the base-exchange of a guanine (G) residue with the queuine precursor 7-aminomethyl-7-deazaguanine (PreQ1) at position 34 (anticodon wobble position) in tRNAs with GU(N) anticodons (tRNA-Asp, -Asn, -His and -Tyr). Catalysis occurs through a double-displacement mechanism. The nucleophile active site attacks the C1' of nucleotide 34 to detach the guanine base from the RNA, forming a covalent enzyme-RNA intermediate. The proton acceptor active site deprotonates the incoming PreQ1, allowing a nucleophilic attack on the C1' of the ribose to form the product. After dissociation, two additional enzymatic reactions on the tRNA convert PreQ1 to queuine (Q), resulting in the hypermodified nucleoside queuosine (7-(((4,5-cis-dihydroxy-2-cyclopenten-1-yl)amino)methyl)-7-deazaguanosine).
  Evidence for the pathway: by sequence model
